Scap, SREBF chaperone (Mus musculus)

Lipid-related gene in the LIPID MAPS Proteome Database (LMP001623). Gene ID 235623. UniProt Q6GQT6.

Synonyms: 9530044G19; mKIAA0199
Map Location: 9 F2 9 59.91 cM
Disruption Phenotype: Mice lacking Scap in their liver show an 80% reduction in cholesterol and fatty acid synthesis in the liver as well as a lack of regulation of target gene expression in response to cholesterol deprivation or insulin elevation. Mice expressing dominant negative mutant Scap in their liver show higher levels of mature Srebf1 and Srebf2 as well as transcripts encoding proteins involved in uptake and synthesis of cholesterol and fatty acids. They show an 1.6-fold increase in liver size as well as a six-fold increase in cholesterol and a nine-fold increase in triglyceride content of the liver. Their plasma levels of cholesterol and triglycerides are reduced by 50%. They show reduced down- regulation of mature Srebf1/2 when fed a high cholesterol diet.
Function: Escort protein required for cholesterol as well as lipid homeostasis. Regulates export of the SCAP/SREBF complex from the ER upon low cholesterol. Formation of a ternary complex with INSIG at high sterol concentrations leads to masking of an ER-export signal in SCAP and retention of the complex in the ER. Low sterol concentrations trigger release of INSIG, a conformational change in the SSC domain of SCAP, unmasking of the ER export signal, recruitment into COPII-coated vesicles, transport to the Golgi complex, proteolytic cleavage of SREBF in the Golgi, release of the transcription factor fragment of SREBF from the membrane, its import into the nucleus and up-regulation of LDLR, INSIG1 and the mevalonate pathway. {ECO:0000250 UniProtKB:P97260, ECO:0000269 PubMed:11358865, ECO:0000269 PubMed:9854040}.
Similarity: Belongs to the WD repeat SCAP family.
Similarity: Contains 1 SSD (sterol-sensing) domain.
Similarity: Contains 7 WD repeats. {ECO:0000255 PROSITE- ProRule:PRU00221}.
Subcellular Location: Endoplasmic reticulum membrane ; Multi-pass membrane protein . Golgi apparatus membrane ; Multi-pass membrane protein . Cytoplasmic vesicle, COPII-coated vesicle membrane ; Multi-pass membrane protein . Note=Moves from the endoplasmic reticulum to the Golgi in the absence of sterols.
Subunit: Membrane region forms a homotetramer. Forms a stable complex with SREBF1/SREBP1 or SREBF2/SREBP2 through its C-terminal cytoplasmic domain. Forms a ternary complex with INSIG1 or INSIG2 through its transmembrane domains at high sterol concentrations. Interacts with the SEC23/SEC24 complex in a SAR1-GTP-dependent manner through an ER export signal in its third cytoplasmic loop. Binds cholesterol through its SSC domain. Component of SCAP/SREBP complex composed of SREBF2, SCAP and RNF139; the complex hampers the interaction between SCAP and SEC24B, thereby reducing SREBF2 proteolytic processing. Interacts with RNF139; the interaction inhibits the interaction of SCAP with SEC24B and hampering the ER to Golgi transport of the SCAP/SREBP complex (By similarity).
GO function: cholesterol binding (TAS)
GO process: aging (IEA); cholesterol metabolic process (IDA); regulation of cholesterol biosynthetic process (IMP); regulation of fatty acid biosynthetic process (IMP); regulation of fatty acid metabolic process (IDA); response to hypoxia (IMP); response to insulin (IMP); SREBP signaling pathway (IEA)
GO component: cytoplasmic vesicle (IEA); endoplasmic reticulum membrane (IDA); Golgi apparatus (IEA); integral component of membrane (IEA); protein complex (IEA)
Domains: Sterol-sensing domain; WD40 repeat, conserved site; WD40-repeat-containing domain; WD40/YVTN repeat-like-containing domain; WD40_repeat